Organism: Homo sapiens
Source: Ramilowski location, location

Members (31):
- ACD, CTC1, DCLRE1B, EID3, KASH5, LRWD1, NBN, NSMCE1, NSMCE2, NSMCE3, NSMCE4A, PINX1, POT1, RAD50, RIF1, RNF8, SMC5, SMC6, SMG6, STN1, TELO2, TEN1, TEP1, TERF1, TERF2, TERF2IP, TERT, TINF2, TNKS, TNKS2, ZSCAN4

Category: telomere